MNXR162714: Sphingomyelin synthase

Reaction: N-(octadecanoyl)-sphing-4-enine (MNXM1092733) + Phosphatidyl choline(plasmodium,C16:0,C18:1) (MNXM1093827) = Diacylglycerol(plasmodium,C16:0,C18:1) (MNXM1092765) + N-(octadecanoyl)-sphing-4-enine-1-phosphocholine (MNXM1094129)
Not balanced or not checked.
Compounds:
- N-(octadecanoyl)-sphing-4-enine (MNXM1092733; biggM:crm_pf_18_1_18_0)
- Phosphatidyl choline(plasmodium,C16:0,C18:1) (MNXM1093827; biggM:pchol_pf_16_0_18_1)
- Diacylglycerol(plasmodium,C16:0,C18:1) (MNXM1092765; biggM:dag_pf_16_0_18_1)
- N-(octadecanoyl)-sphing-4-enine-1-phosphocholine (MNXM1094129; biggM:sphymyln_pf_18_1_18_0)

The same reaction in each source database:
- BiGG SMSg_18_1_18_0_pchol_16_0_18_1 (Sphingomyelin synthase): N-(octadecanoyl)-sphing-4-enine-1-phosphocholine + Diacylglycerol(plasmodium,C16:0,C18:1) = N-(octadecanoyl)-sphing-4-enine + Phosphatidyl choline(plasmodium,C16:0,C18:1)
